References for The Ca+ Channel Auxiliary Subunit γ1-γ8 (CCAγ) Family (TC 8.A.16)

Attardi, L.D., E.E. Reczek, C. Cosmas, E.G. Demicco, M.E. McCurrach, S.W. Lowe, and T. Jacks. (2000). PERP, an apoptosis-associated target of p53, is a novel member of the PMP-22/gas3 family. Genes Dev. 14: 704-718.
Avallone, M., J. Pardo, T.F. Mergiya, J. Rájová, A. Räsänen, M. Davidsson, M. Åkerblom, L. Quintino, D. Kumar, C.R. Bramham, and T. Björklund. (2023). Visualizing Arc protein dynamics and localization in the mammalian brain using AAV-mediated gene labeling. Front Mol Neurosci 16: 1140785.
Bai, W.J., X.G. Luo, B.H. Jin, K.S. Zhu, W.Y. Guo, X.Q. Zhu, X. Qin, Z.X. Yang, J.J. Zhao, S.R. Chen, R. Wang, J. Hao, F. Wang, Y.S. Shi, D.Z. Kong, and W. Zhang. (2022). Deficiency of transmembrane AMPA receptor regulatory protein γ-8 leads to attention-deficit hyperactivity disorder-like behavior in mice. Zool Res 43: 851-870.
Ben-Yaacov, A., M. Gillor, T. Haham, A. Parsai, M. Qneibi, and Y. Stern-Bach. (2017). Molecular Mechanism of AMPA Receptor Modulation by TARP/Stargazin. Neuron. 93: 1126-1137.e4.
Brinkhof, B., B. Zhang, Z. Cui, H. Ye, and H. Wang. (2020). (CD166) as a gene expression marker for human mesenchymal stromal cell characterisation. Gene X 5: 100031.
Burgess, D.L., L.A. Gefrides, P.J. Foreman, and J.L. Noebels. (2001). A cluster of three novel Ca2+ channel gamma subunit genes on chromosome 19q13.4: evolution and expression profile of the gamma subunit gene family. Genomics 71: 339-350.
Caldeira, G.L., A.S. Inácio, N. Beltrão, C.A.V. Barreto, M.V. Rodrigues, T. Rondão, R. Macedo, R.P. Gouveia, M. Edfawy, J. Guedes, B. Cruz, S.R. Louros, I.S. Moreira, J. Peça, and A.L. Carvalho. (2022). Aberrant hippocampal transmission and behavior in mice with a stargazin mutation linked to intellectual disability. Mol Psychiatry 27: 2457-2469.
Chen, R.S., T.C. Deng, T. Garcia, Z.M. Sellers, and P.M. Best. (2007). Calcium channel gamma subunits: a functionally diverse protein family. Cell Biochem Biophys 47: 178-186.
Chen, Z., A. Mondal, F. Abderemane-Ali, S. Jang, S. Niranjan, J.L. Montaño, B.W. Zaro, and D.L. Minor, Jr. (2023). EMC chaperone-Ca structure reveals an ion channel assembly intermediate. Nature 619: 410-419.
Chu P.J., H.M. Robertson, and P.M. Best. (2001). Calcium channel gamma subunits provide insights into the evolution of this gene family. Gene 280: 37-48.
Cokić, B. and V. Stein. (2008). Stargazin modulates AMPA receptor antagonism. Neuropharmacology 54: 1062-1070.
Coombs, I., C. Bats, C.A. Sexton, D. Studniarczyk, S.G. Cull-Candy, and M. Farrant. (2023). Enhanced functional detection of synaptic calcium-permeable AMPA receptors using intracellular NASPM. Elife 12:.
Coombs, I., C.A. Sexton, S.G. Cull-Candy, and M. Farrant. (2022). Influence of the TARP γ8-selective negative allosteric modulator JNJ-55511118 on AMPA receptor gating and channel conductance. Mol Pharmacol. [Epub: Ahead of Print]
Coombs, I.D., D.M. MacLean, V. Jayaraman, M. Farrant, and S.G. Cull-Candy. (2017). Dual Effects of TARP γ-2 on Glutamate Efficacy Can Account for AMPA Receptor Autoinactivation. Cell Rep 20: 1123-1135.
Devi, S.P.S., Y. Cheng, S. Tomita, J.R. Howe, and W. Zhang. (2020). TARPs Modulate Receptor-Mediated Paired-Pulse Depression and Recovery from Desensitization. J. Neurosci. 40: 8233-8247.
Dohrke, J.N., J.F. Watson, K. Birchall, and I.H. Greger. (2020). Characterizing the binding and function of TARP γ8-selective AMPA receptor modulators. J. Biol. Chem. 295: 14565-14577.
Gonen, T., R.K. Hite, Y. Cheng, B.M. Petre, J. Kistler, and T. Walz. (2008). Polymorphic assemblies and crystalline arrays of lens tetraspanin MP20. Mol. Biol. 376: 380-392.
Gurnett, C.A. and K.P Campbell. (1996). Transmembrane auxiliary subunits of voltage-dependent ion channels. J. Biol. Chem. 271: 27975-27978.
Hoffman, J.L., S.P. Faccidomo, S.M. Taylor, K.G. DeMiceli, A.M. May, E.N. Smith, C.M. Whindleton, and C.W. Hodge. (2023). Negative modulation of AMPA receptors bound to transmembrane AMPA receptor regulatory protein γ-8 blunts the positive reinforcing properties of alcohol and sucrose in a brain region-dependent manner in male mice. Psychopharmacology (Berl) 240: 1261-1273.
Ishii, T., J.R. Stolz, and G.T. Swanson. (2020). Auxiliary Proteins are the Predominant Determinants of Differential Efficacy of Clinical Candidates Acting as AMPA Receptor Positive Allosteric Modulators. Mol Pharmacol 97: 336-350.
Itakura, M., I. Watanabe, T. Sugaya, and M. Takahashi. (2014). Direct association of the unique C-terminal tail of transmembrane AMPA receptor regulatory protein γ-8 with calcineurin. FEBS J. 281: 1366-1378.
Kato, A.S. and J.M. Witkin. (2018). Auxiliary subunits of AMPA receptors: The discovery of a forebrain-selective antagonist, LY3130481/CERC-611. Biochem Pharmacol 147: 191-200.
Kato, A.S., M.B. Gill, M.T. Ho, H. Yu, Y. Tu, E.R. Siuda, H. Wang, Y.W. Qian, E.S. Nisenbaum, S. Tomita, and D.S. Bredt. (2010). Hippocampal AMPA receptor gating controlled by both TARP and cornichon proteins. Neuron. 68: 1082-1096.
Kato, A.S., W. Zhou, A.D. Milstein, M.D. Knierman, E.R. Siuda, J.E. Dotzlaf, H. Yu, J.E. Hale, E.S. Nisenbaum, R.A. Nicoll, and D.S. Bredt. (2007). New transmembrane AMPA receptor regulatory protein isoform, γ-7, differentially regulates AMPA receptors. J. Neurosci. 27: 4969-4977.
Klugbauer, N., S. Dai, V. Specht, L. Lacinova, E. Marais, G. Bohn, and F. Hofmann. (2000). A family of gamma-like calcium channel subunits. FEBS Lett. 470: 189-197.
Knopp, K.L., R.M.A. Simmons, W. Guo, B.L. Adams, K.M. Gardinier, D.L. Gernert, P.L. Ornstein, W. Porter, J. Reel, C. Ding, H. Wang, Y. Qian, K.D. Burris, A. Need, V. Barth, S. Swanson, J. Catlow, J.M. Witkin, R. Zwart, E. Sher, K.C. Choong, T.M. Wall, D. Schober, C.C. Felder, A.S. Kato, D.S. Bredt, and E.S. Nisenbaum. (2019). Modulation of TARP 8-Containing AMPA Receptors as a Novel Therapeutic Approach for Chronic Pain. J Pharmacol Exp Ther 369: 345-363.
Lin, Z., K. Witschas, T. Garcia, R.S. Chen, J.P. Hansen, Z.M. Sellers, E. Kuzmenkina, S. Herzig, and P.M. Best. (2008). A critical GxxxA motif in the gamma6 calcium channel subunit mediates its inhibitory effect on Cav3.1 calcium current. J. Physiol. 586: 5349-5366.
MacLean, D.M., S.S. Ramaswamy, M. Du, J.R. Howe, and V. Jayaraman. (2014). Stargazin promotes closure of the AMPA receptor ligand-binding domain. J Gen Physiol 144: 503-512.
Maher, G.J., E.N. Hilton, J.E. Urquhart, A.E. Davidson, H.L. Spencer, G.C. Black, and F.D. Manson. (2011). The cataract-associated protein TMEM114, and TMEM235, are glycosylated transmembrane proteins that are distinct from claudin family members. FEBS Lett. 585: 2187-2192.
Matthews, P.M., A. Pinggera, D. Kampjut, and I.H. Greger. (2021). Biology of AMPA receptor interacting proteins - From biogenesis to synaptic plasticity. Neuropharmacology 197: 108709.
McGee, T.P., C. Bats, M. Farrant, and S.G. Cull-Candy. (2015). Auxiliary Subunit GSG1L Acts to Suppress Calcium-Permeable AMPA Receptor Function. J. Neurosci. 35: 16171-16179.
Nicoll, R.A., S. Tomita, and D.S. Bredt. (2006). Auxiliary subunits assist AMPA-type glutamate receptors. Science 311: 1253-1256.
Peng, S.X., Y.Y. Wang, M. Zhang, Y.Y. Zang, D. Wu, J. Pei, Y. Li, J. Dai, X. Guo, X. Luo, N. Zhang, J.J. Yang, C. Zhang, X. Gao, N. Liu, and Y.S. Shi. (2021). SNP rs10420324 in the AMPA receptor auxiliary subunit TARP γ-8 regulates the susceptibility to antisocial personality disorder. Sci Rep 11: 11997.
Perozzo, A.M., J. Schwenk, A. Kamalova, T. Nakagawa, B. Fakler, and D. Bowie. (2023). GSG1L-containing AMPA receptor complexes are defined by their spatiotemporal expression, native interactome and allosteric sites. Nat Commun 14: 6799.
Perozzo, A.M., P.M.G.E. Brown, and D. Bowie. (2023). Alternative splicing of the flip/flop cassette and TARP auxiliary subunits engage in a privileged relationship that fine-tunes AMPA receptor gating. J. Neurosci. [Epub: Ahead of Print]
Radin, D.P., Y.X. Li, G. Rogers, R. Purcell, and A. Lippa. (2018). Tarps differentially affect the pharmacology of ampakines. Biochem Pharmacol 154: 446-451. [Epub: Ahead of Print]
Roy, B., K.T. Ahmed, M.E. Cunningham, J. Ferdous, R. Mukherjee, W. Zheng, X.Z. Chen, and D.W. Ali. (2016). Zebrafish TARP Cacng2 is required for the expression and normal development of AMPA receptors at excitatory synapses. Dev Neurobiol 76: 487-506.
Sharma, J., B. Deb, I.A. George, S. Kapil, K. Coral, N. Kakkar, S. Pattanaik, A.K. Mandal, R.S. Mavuduru, and P. Kumar. (2019). Somatic Mutations Profile of a Young Patient With Metastatic Urothelial Carcinoma Reveals Mutations in Genes Involved in Ion Channels. Front Oncol 9: 435.
Sharp, A.H., J.L. Black, 3rd, S.J. Dubel, S. Sundarraj, J.P. Shen, A.M. Yunker, T.D. Copeland, and M.W. McEnery. (2001). Biochemical and anatomical evidence for specialized voltage-dependent calcium channel gamma isoform expression in the epileptic and ataxic mouse, stargazer. Neuroscience 105: 599-617.
Shi, Y., Y.H. Suh, A.D. Milstein, K. Isozaki, S.M. Schmid, K.W. Roche, and R.A. Nicoll. (2010). Functional comparison of the effects of TARPs and cornichons on AMPA receptor trafficking and gating. Proc. Natl. Acad. Sci. USA 107: 16315-16319.
Simske, J.S. and J. Hardin. (2011). Claudin family proteins in Caenorhabditis elegans. Methods Mol Biol 762: 147-169.
Stincic, T., J. Gayet-Primo, W.R. Taylor, and T. Puthussery. (2023). TARPγ2 Is Required for Normal AMPA Receptor Expression and Function in Direction-Selective Circuits of the Mammalian Retina. eNeuro 10:.
Studniarczyk, D., I. Coombs, S.G. Cull-Candy, and M. Farrant. (2013). TARP γ-7 selectively enhances synaptic expression of calcium-permeable AMPARs. Nat Neurosci 16: 1266-1274.
Tselnicker, I. and N. Dascal. (2010). Further characterization of regulation of Ca(V)2.2 by stargazin. Channels (Austin) 4: 351-354.
Twomey, E.C., M.V. Yelshanskaya, and A.I. Sobolevsky. (2019). Structural and functional insights into transmembrane AMPA receptor regulatory protein complexes. J Gen Physiol. [Epub: Ahead of Print]
Twomey, E.C., M.V. Yelshanskaya, R.A. Grassucci, J. Frank, and A.I. Sobolevsky. (2017). Structural Bases of Desensitization in AMPA Receptor-Auxiliary Subunit Complexes. Neuron. 94: 569-580.e5.
Vandenberghe, W., R.A. Nicoll, and D.S. Bredt. (2005). Interaction with the unfolded protein response reveals a role for stargazin in biosynthetic AMPA receptor transport. J. Neurosci. 25: 1095-1102.
Wahab, F., C. Drummer, S. Schlatt, and R. Behr. (2017). Dynamic Regulation of Hypothalamic DMXL2, KISS1, and RFRP Expression During Postnatal Development in Non-Human Primates. Mol Neurobiol 54: 8447-8457.
Wang, Z. and K.L. Schey. (2018). Proteomic Analysis of S-Palmitoylated Proteins in Ocular Lens Reveals Palmitoylation of AQP5 and MP20. Invest Ophthalmol Vis Sci 59: 5648-5658.
Yamasaki, T., H. Ishii, A. Hiraishi, K. Kumata, H. Wakizaka, Y. Zhang, Y. Kurihara, M. Ogawa, N. Nengaki, J. Chen, Y. Li, S. Liang, and M.R. Zhang. (2023). Small-animal PET study for noninvasive quantification of transmembrane AMPA receptor regulatory protein -8 (TARP -8) in the brain. J Cereb Blood Flow Metab 43: 893-904.
Yamazaki, M., C.E. Le Pichon, A.C. Jackson, M. Cerpas, K. Sakimura, K. Scearce-Levie, and R.A. Nicoll. (2015). Relative contribution of TARPs γ-2 and γ-7 to cerebellar excitatory synaptic transmission and motor behavior. Proc. Natl. Acad. Sci. USA 112: E371-379.
Yu, Q., K. Kumata, J. Rong, Z. Chen, T. Yamasaki, J. Chen, Z. Xiao, H. Ishii, A. Hiraishi, T. Shao, Y. Zhang, K. Hu, L. Xie, M. Fujinaga, C. Zhao, W. Mori, T. Collier, A. Haider, S. Tomita, M.R. Zhang, and S. Liang. (2022). Imaging of Transmembrane AMPA Receptor Regulatory Proteins by Positron Emission Tomography. J Med Chem 65: 9144-9158.
Zeng, M., J. Díaz-Alonso, F. Ye, X. Chen, J. Xu, Z. Ji, R.A. Nicoll, and M. Zhang. (2019). Phase Separation-Mediated TARP/MAGUK Complex Condensation and AMPA Receptor Synaptic Transmission. Neuron. 104: 529-543.e6.